A KEGG ortholog group

[Functional classification]
* KEGG Orthology (KO) > Brite Hierarchies > Protein families: genetic information processing > Spliceosome
* Spliceosome > Other splicing related proteins > Spliceosome associated proteins (SAPs) > RNA binding proteins (RBPs)

This ortholog is muscleblind.
KEGG ortholog K14943
Symbol: MBNL

[Genes in model organisms]
* Homo sapiens (human): MBNL2, MBNL1, MBNL3
* Mus musculus (house mouse): Mbnl2, Mbnl3, Mbnl1
* Drosophila melanogaster (fruit fly): 2R:<17216549..>17379376 mbl
* Caenorhabditis elegans (nematode): mbl-1
* Rattus norvegicus (rat): Mbnl1, Mbnl3, Mbnl2
* Danio rerio (zebrafish): mbnl2, mbnl3, mbnl1
* Oryza sativa japonica (Japanese rice): OsC3H28

[References]
* Pascual M et al. The Muscleblind family of proteins: an emerging class of regulators of developmentally programmed alternative splicing. Differentiation 74:65-80 (2006) PMID:16533306
* Ho TH et al. Muscleblind proteins regulate alternative splicing. EMBO J 23:3103-12 (2004) PMID:15257297
